A biosynthetic gene cluster
Organism: Burkholderia gladioli (NCBI taxon 28095)
Biosynthetic class: NRPS, Type I (release by macrolactonization)
Locus: NZ_CADEQC010000001.1, positions 2674967-2728619. Evidence linking the locus to the compound: Knock-out studies; Enzymatic assays
Annotation: completeness unknown, quality questionable.

Genes, in cluster order
H9D14_RS10815 (WP_103692572.1; 306 aa, + strand): LysR family transcriptional regulator. predicted role: regulatory
H9D14_RS10820 (WP_105827528.1; 134 aa, + strand): DUF2946 domain-containing protein
H9D14_RS10825 (WP_126241396.1; 805 aa, + strand): TonB-dependent receptor. predicted role: transport
rbsK (H9D14_RS10830, WP_126241397.1; 308 aa, + strand): ribokinase. predicted role: biosynthetic, additional; EC 2.7.1.15
fucP (H9D14_RS10835, WP_126241398.1; 457 aa, + strand): L-fucose:H+ symporter permease. predicted role: transport
H9D14_RS10840 (WP_126241399.1; 360 aa, + strand): aldose 1-epimerase family protein
deoR (H9D14_RS10845, WP_103692576.1; 256 aa, - strand): DNA-binding transcriptional repressor DeoR
deoC (H9D14_RS10850, WP_036055817.1; 226 aa, + strand): deoxyribose-phosphate aldolase. EC 4.1.2.4
H9D14_RS10855 (WP_126241400.1; 140 aa, - strand): type II toxin-antitoxin system VapC family toxin
H9D14_RS10860 (WP_043216562.1; 77 aa, - strand): DNA-binding protein
H9D14_RS10865 (WP_105850350.1; 329 aa, - strand): LysR substrate-binding domain-containing protein. predicted role: regulatory
H9D14_RS10870 (WP_241238501.1; 577 aa, + strand): AMP-binding protein. predicted role: biosynthetic, additional; domain order AMP-binding
H9D14_RS10875 (WP_013690725.1; 82 aa, + strand): acyl carrier protein. predicted role: biosynthetic, additional; domain order PP-binding
H9D14_RS10880 (WP_105850352.1; 329 aa, + strand): ferritin-like domain-containing protein. predicted role: biosynthetic, additional; domains AurF
H9D14_RS10885 (WP_105850353.1; 480 aa, + strand): FAD-binding oxidoreductase. predicted role: other
H9D14_RS10890 (WP_036055811.1; 343 aa, + strand): fatty acid desaturase family protein. EC 1.14.19.-
H9D14_RS10895 (WP_126241402.1; 441 aa, + strand): MFS transporter. predicted role: transport
H9D14_RS10900 (WP_126241403.1; 4550 aa, + strand): non-ribosomal peptide synthetase. predicted role: biosynthetic; domain order Condensation_Starter - AMP-binding - PCP - Condensation_LCL - AMP-binding - PCP - Condensation_Dual - AMP-binding - PCP - Condensation_LCL - AMP-binding - PCP - Thioesterase
H9D14_RS10905 (WP_017921608.1; 64 aa, + strand): MbtH family protein. predicted role: biosynthetic, additional
H9D14_RS10910 (WP_105850355.1; 140 aa, + strand): nuclear transport factor 2 family protein. predicted role: biosynthetic, additional; domains PF07366
H9D14_RS10915 (WP_013690732.1; 161 aa, + strand): hypothetical protein
H9D14_RS10920 (WP_126241845.1; 280 aa, - strand): ferritin-like domain-containing protein
H9D14_RS10925 (WP_126241404.1; 376 aa, + strand): 3-oxoacyl-ACP synthase
H9D14_RS10930 (WP_126241405.1; 398 aa, + strand): PLP-dependent decarboxylase. predicted role: biosynthetic, additional; domains Orn_DAP_Arg_deC
H9D14_RS10935 (WP_105852536.1; 527 aa, + strand): acyl-CoA ligase (AMP-forming), exosortase A system-associated. predicted role: biosynthetic, additional; domain order AMP-binding
H9D14_RS10940 (WP_241238502.1; 371 aa, + strand): hypothetical protein
H9D14_RS10945 (WP_126241406.1; 615 aa, + strand): acyl-CoA dehydrogenase. predicted role: biosynthetic, additional; domains Acyl-CoA_dh_M, Acyl-CoA_dh_1
H9D14_RS10950 (WP_105857830.1; 453 aa, + strand): citrate/2-methylcitrate synthase
H9D14_RS10955 (WP_013690740.1; 220 aa, + strand): class I SAM-dependent methyltransferase. predicted role: biosynthetic, additional; EC 2.1.-.-
H9D14_RS10960 (WP_036055807.1; 357 aa, + strand): TauD/TfdA family dioxygenase. predicted role: biosynthetic, additional; domain order TauD
H9D14_RS10965 (WP_126241407.1; 130 aa, - strand): hypothetical protein
H9D14_RS10970 (WP_241238503.1; 371 aa, + strand): flavodoxin family protein
H9D14_RS10975 (WP_036055804.1; 378 aa, + strand): glutathione-independent formaldehyde dehydrogenase. predicted role: biosynthetic, additional; domains ADH_N, ADH_zinc_N
H9D14_RS10980 (WP_036055803.1; 216 aa, + strand): uracil-DNA glycosylase family protein
H9D14_RS10985 (WP_155296550.1; 46 aa, + strand): hypothetical protein
H9D14_RS10990 (WP_126241408.1; 105 aa, - strand): hypothetical protein
H9D14_RS10995 (WP_160294106.1; 170 aa, - strand): BON domain-containing protein
H9D14_RS11000 (WP_103692582.1; 360 aa, + strand): catalase family protein

References: PMID 31293732, doi:10.1101/2020.06.16.153940, doi:10.1002/ange.202009110

This cluster makes bolagladin A, bolagladin B (MIBiG BGC0002336).

Compounds
bolagladin A: C39H61N5O14, 823.4215 Da; class Lipopeptide; SMILES COC(CCCC/C=C\CCCCCCC/C=C\C(=O)N/C=C/C(=O)N[C@H]1COC(=O)[C@H](CO)NC(=O)[C@H](CCO)NC(=O)[C@@H](C(C)C)NC1=O)(CC(=O)O)C(=O)O; bioactivity: siderophore; structure evidence: NMR [doi:10.1002/ange.202009110]
bolagladin B: C40H63N5O14, 837.4372 Da; class Lipopeptide; SMILES CC[C@@H](C)[C@H]1NC(=O)[C@@H](NC(=O)/C=C/NC(=O)/C=C\CCCCCCC/C=C\CCCCC(CC(=O)O)(OC)C(=O)O)COC(=O)[C@H](CO)NC(=O)[C@H](CCO)NC1=O; bioactivity: siderophore; structure evidence: NMR [doi:10.1002/ange.202009110]